Target: PRRX1
Organism: Homo sapiens
Identifier: P54821
Protein name: Paired mesoderm homeobox protein 1

Regulation collected from pathway and interaction resources:
1. GTF2I (General transcription factor II-I) activates PRRX1 [HPRD, SIGNOR; PMID 9334314]
2. AR (Androgen receptor) regulates transcription of PRRX1 [HTRIdb; PMID 20610535]
3. SRF (Serum response factor) induces transcription of PRRX1 [TRRUST, DoRothEA confidence D; PMID 18604245]
4. hsa-miR-106b targets the mRNA of PRRX1 [miRTarBase; PMID 26617763]
5. hsa-miR-124-3p targets the mRNA of PRRX1 [miRTarBase; PMID 24705396]
6. hsa-miR-330 targets the mRNA of PRRX1 [miRTarBase; PMID 32368097]
7. hsa-miR-485-5p targets the mRNA of PRRX1 [miRTarBase; PMID 33620119]

Intercellular roles and location: intracellular